Pathway: 1,4-dihydroxy-2-naphthoate biosynthesis
Organism: Aliivibrio salmonicida (strain LFI1238) (Vibrio salmonicida (strain LFI1238))

Class: Quinol/quinone metabolism

Sub-pathway: 1,4-dihydroxy-2-naphthoate from chorismate
Step 4 of 7: o-succinylbenzoate synthase, gene menC (VSAL_I1102), UniProt B6EJ59, EC 4.2.1.113
  (1R,6R)-6-hydroxy-2-succinyl-cyclohexa-2,4-diene-1-carboxylate = 2-succinylbenzoate + H2O [RHEA:10196]
  Cofactors: a divalent metal cation
  Function: Converts 2-succinyl-6-hydroxy-2,4-cyclohexadiene-1-carboxylate (SHCHC) to 2-succinylbenzoate (OSB).
  Evidence for the pathway: by sequence model
